ABA signaling pathways and transcription factors that play crucial roles in mediating salt tolerance in soybean
Salt Tolerance in Soybean (Glycine max L.): A Comprehensive Review of Molecular Mechanisms, Key Regulators, and Future Perspectives for Saline Soil Utilization. Tingjia Dong, et al. Plants (Basel). 2025 Dec;14(23). PMC12694550, F2

ABA signaling pathways and transcription factors that play crucial roles in mediating salt tolerance in soybean. The red dots in the left diagram represent Ca2+, while the green spheres denote ABA. The red portion depicts the ABA-independent pathway, where Ca2+ serves as the primary signaling molecule. GmCaMs receive Ca2+ signals and transmit them to GmCIPK1, which activates GmDREB through a cascade reaction. The activated GmDREB protein translocates to the nucleus, specifically binding to DRE cis-acting elements within the promoter regions of downstream target genes. This subsequently activates transcription of osmotic regulation genes (e.g., SOD and LEA proteins) and antioxidant genes. The green section depicts the ABA-dependent pathway: In this pathway, ABA is perceived by plasma membrane receptors, initiating intracellular signal transduction that leads to the activation of SnRK2 kinases. Alternatively, ABA binding to PYL receptors inhibits PP2C activity, which subsequently also results in SnRK2 kinase activation. The signal is then transduced to the nucleus, where the transcription factor GmbZIP132 and members of the NAC family (GmNAC1-6) bind to ABRE elements, thereby regulating the expression of LEA proteins. The blue route below the green section illustrates how PYL8 directly interacts with transcription factors such as MYB77, MYB44, and MYB73 to potentiate the auxin signaling pathway, consequently promoting the recovery of lateral root growth; however, this aspect remains subject to debate in soybean research. The right panel depicts the regulatory pathways of multiple transcription factors under salt stress
